# Reut_C5892 regulon

Organism: Ralstonia eutropha JMP134
Source: RegPrecise 3
Regulator type: Transcription factor
Regulation mode: repressor
Size: 3 genes in 1 operons
Method: comparative genomics reconstruction; positions are relative to the first gene's start codon

Regulated operons:
Operon Reut_C5893-Reut_C5894-Reut_C5895
  Site: TAATGACTACGTAACCAAAT at -81 (score 5.6)
  Reut_C5893: Putative membrane protein
  Reut_C5894: Putative dehydratase
  Reut_C5895: Putative exported protein

Biological process: Sugar utilization
Regulator family: LacI
Regulator locus tag: Reut_C5892
Regulog: Reut_C5892 - Ralstonia
